Pathway figure: Progressive changes in progenitor cells during motor neuron development
Paper: Regulatory pathways linking progenitor patterning, cell fates and neurogenesis in the ventral neural tube. James Briscoe, et al. Philos Trans R Soc Lond B Biol Sci. 2008 Jan 12;363(1489):57-70. PMC2605486, F3
Text mining of the figure suggests these Homo sapiens genes: SOX1, SOX2, SOX3, SHH, PAX6, OLIG2, SOX21, ISL1, ISL2, IS2, SOX13, SOX9, SOX8, SOX10

Caption: Progressive changes in progenitor cells during motor neuron development. (i) Neural progenitors expressing Sox1–3 are held in an undifferentiated and unpatterned state through the actions of FGFs. (ii) The combined actions of Shh and RA signalling ventralizes neural progenitors through the induction of progenitor transcription factors, such as Nkx6. (iii) Continued exposure to Shh and RA leads to the induction of Olig2 in bipotential motor neuron/oligodendrocyte progenitors. (iv) In the presence of RA and absence of Notch signalling, Olig2+ cells express Ngn2 and Sox21 and begin to exit the cell cycle and differentiate into motor neurons. (v) The further differentiation of motor neurons requires the ongoing RA signalling, as well as the downregulation of Olig2. (vi) Activation of the Notch signalling pathway prevents the expression of Ngn2 in Olig2+ motor neuron/oligodendrocyte progenitors and maintains these cells in an undifferentiated state until additional temporal cues direct the formation of oligodendrocytes from these cells. Notch signalling may also positively promote oligodendrocyte development (dashed line). See text for more details.
